Automatic matches of the figure's words to Homo sapiens gene names (unchecked): WNT3A, WNT3, WNT1, WNT10A, WNT4, WNT9B, WNT9A, LRP6, WNT2, WNT7B, WNT16, WNT2B, WNT7A, WNT5A, WNT5B, WNT8A, KREMEN1, WNT6, WNT10B, WNT11, WNT8B

Caption: The first pathway is mediated by Kremen. In the presence of Kremen, LRP6 antagonist Dkk1 serves as a bridge between LRP6 and Kremen and induces LRP6 internalization and degradation, terminating Wnt signaling. Furthermore, Kremen might directly bind to LRP6 and induce LRP6 degradation. The second pathway is mediated by Wnt/Frizzled. While Wnt binding to its receptors LRP6 and Frizzled (Fz) induces LRP6-Wnt-Fz complex formation, the endocytosis and Wnt/LRP6 signaling decay of this complex occur after Wnt signaling activation. Dkk1 blocks Wnt binding to LRP6 and then inhibits LRP6 turnover mediated by Wnt/Fz.
Paper: Dkk1 Stabilizes Wnt Co-Receptor LRP6: Implication for Wnt Ligand-Induced LRP6 Down-Regulation. Yonghe Li, et al. PLoS One. 2010;5(6):e11014. PMC2882367, Figure 9
Pathway figure: Dkk1 Stabilizes Wnt Co-Receptor LRP6: Implication for Wnt Ligand-Induced LRP6 Down-Regulation
